# Ubiquitin E3 ligase (SMURF2, SMAD3), TGF(beta)-dependent

Organism: Mammalia
Source: CORUM
Cell line: Mv1Lu cells
Purification: anti bait coimmunoprecipitation
Reference: PMID 11389444

SMURF2 interacts stably with phosphorylated SMAD3 in response to TGF(beta) signaling.

Subunits (2):
- SMAD3: Mothers against decapentaplegic homolog 3
- SMUF2: E3 ubiquitin-protein ligase SMURF2

Synonyms: SMURF2-SMAD3 complex, TGF(beta)-dependent
Functions: regulation of RNA biosynthetic process; regulation of transcription, DNA-templated; protein ubiquitination; transforming growth factor beta receptor signaling pathway; nucleus
